tenA regulon
Bacillus subtilis 168, CoryneRegNet 7

Regulator gene: BSU_11650, thiaminase II

Targets (4):
- phoA (BSU_09410), alkaline phosphatase A: experimental (DBTBS), PMID 1898926
Operon starting at BSU_34450
  - sacB (BSU_34450), levansucrase; levanase (moonlighting): experimental (DBTBS), PMID 1898926
- aprE (BSU_10300), serine alkaline protease (Ca(2+)-dependent subtilisin E): experimental (DBTBS), PMID 1898926
- nprE (BSU_14700), extracellular neutral metalloprotease: experimental (DBTBS), PMID 1898926
